Glycine and Serine Metabolism in Homo sapiens
Subsystem of Bordbar2011_TissueSpecific-Hepatocyte_MetabolicNetwork (BioModels MODEL1111070001), a genome-scale metabolic model of Homo sapiens. It holds 3 reactions and 7 genes.

- ATP + H2O + L-Methionine -> S-Adenosyl-L-methionine + Phosphate + Diphosphate in the cytoplasm. methionine adenosyltransferase (EC 2.5.1.6), encoded by NM_000429.2 or (NM_005911.4 and NM_182796.1) or (NM_005911.4 and NM_013283.3).
- 3-Phosphohydroxypyruvate + L-Glutamate <-> 2-Oxoglutarate + O-Phospho-L-serine in the cytoplasm. 3-phosphoserine aminotransferase, encoded by NM_058179.2 or NM_021154.3.
- L-Serine -> Ammonium + Pyruvate in the cytoplasm. L-serine deaminase (EC 4.3.1.15, 4.3.1.17, 4.3.1.19), encoded by NM_006843.2.